Organism: Escherichia coli K-12 MG1655
General function: transporter activity
Specific function: Part of a binding-protein-dependent transport system for cystine.

Pathways:
Hydrogen Sulfide Biosynthesis I (PW002066)

Metabolites:
Adenosine triphosphate; ADP; Hydrogen ion; L-Cysteine; Phosphate; Water

Gene Ontology:
Function: periplasmic space; transporter activity

Protein: Cystine-binding periplasmic protein (fliY, b1920, UniProt P0AEM9)